SynGO synapse annotation of Eif3a
GO-CAM causal activity model. Organism: Mus musculus.
Rationale: The protein co-purifies with post-synaptic densities in a purification scheme starting from juvenile mouse hippocampus, and is identified by mass spectrometry. 13/11/2017 Pim - The protein is listed in Sup.Table S12 tab "High-confidence PSD".. Experimental description: "juvenile mouse hippocampus"

Annotated activities:
1. activity of Eif3a [PMID 25211037]
   occurs in: postsynaptic density (part of hippocampal formation) [PMID 25211037]

Gene products: Eif3a